Tebufenozide: biotransformation pathway (enviPath, EAWAG-SOIL)

The route of aerobic soil degradation of tebufenozide was investigated at 20 °C in four soils (sand, pH 5.52; loamy sand, pH 5.52; sandy loam, pH 6.4; loamy sand pH 6.0) using tebufenozide radiolabeled in the ethylbenzoyl ring. In all soils, mineralisation to CO2 was the major route of degradation (27.2 - 38.7 % at day 120). However, intermediate degradation products were determined with maximum concentrations between 8.0 and 20 %. RH-2651 was found to be the major metabolite (maximum values between 11 and 20 % AR after 29 or 64 days), but it degrades rapidly decreasing to approx. 30 % of its maximum level 30 days later. RH-2703 and RH-6595 were also identified as metabolites, but their levels were always below 10 %, and degradation of these metabolites was observed. The metabolite RH-6595 accounted for more than 5 % AR in two sequential measurements in two soils (max. 8.8 %). Metabolite RH-2703 concentrations were between 5 and 8 % only at one measurement. Two unknown polar metabolites were below 2 % (M1) and 9.1 % (M2), respectively. However, metabolite M2 accounted for more than 5 % of the amount of active substance added to the soil in at least two sequential measurements in one soil (5.3 and 9.1 % AR), according to the current assessment of the soil degradation studies. High levels of bound residues were formed and reached maxima of 37.1 - 42.8 % at day 120 (study end). Tebufenozide was relatively insensitive towards photodegradation. Small amounts (< 6 %) of RH-6595 and the B-ring aldehyde were formed over 30 days, and a first order DT50 of 98 days was calculated for tebufenozide.